foxo1a (ZFIN:ZDB-GENE-061013-59)
Organism: Danio rerio
Type: Gene Ontology causal activity model

Annotated activities:
- foxo1a acts causally upstream of or within smooth muscle cell proliferation [PMID 28049660]
- foxo1a acts causally upstream of or within smooth muscle tissue development [PMID 28049660]
- foxo1a acts causally upstream of or within lymph vessel development [PMID 26458334]